Chlorzoxazone
Callithrix jacchus, Comparative Toxicogenomics Database, MeSH D002753

Interactions in context:
- CYP2F1 protein results in increased hydroxylation of Chlorzoxazone (PMID 28689458)
